A human disease entry

## Genes
(Sialidosis) NEU1 (neuraminidase 1)
(GSL) CTSA (cathepsin A)
(MANSA) MAN2B1 (mannosidase alpha class 2B member 1)
(MANSB) MANBA (mannosidase beta)
(AGU) AGA (aspartylglucosaminidase)
(Fucosidosis) FUCA1 (alpha-L-fucosidase 1)
(Schindler/ Kanzaki) NAGA (alpha-N-acetylgalactosaminidase)

## Pathways
Lysosome (hsa04142)
Other glycan degradation (hsa00511)

Name of this disease: Glycoproteinoses
KEGG disease H00422
Category: Inherited metabolic disorder, Lysosomal disease

Glycoproteinoses are a group of autosomal recessive lysosomal storage diseases caused by deficient activities of enzymes that play important roles in the degradation of glycoproteins such as N-linked or O-linked oligosaccharides. The lack of a single enzyme leads to the complete blockage of the catabolic chain and results in the accumulation of undegraded oligosaccharides in lysosomes. Glycoproteinoses share many clinical features such as mental retardation, coarse facies, and dysostosis multiplex. Cathepsin A-deficiency causes combined sialidase and beta-galactosidase deficiency (Sialidosis and Galactosialidosis) due to its function in stabilising these two hydrolases.

## Parent group
Lysosomal storage disease

## Subgroups
Sialidosis/ Mucolipidosis I
Galactosialidosis (GSL)
alpha-Mannosidosis (MANSA)
beta-Mannosidosis (MANSB)
Aspartylglucosaminuria (AGU)
Fucosidosis
Schindler/ Kanzaki disease

## Classification
Human diseases in ICD-11 classification > 05 Endocrine, nutritional or metabolic diseases > Metabolic disorders > Inborn errors of metabolism > 5C56  Lysosomal diseases

## Comment
The diagnosis is confirmed by measuring enzyme activity in leukocytes or fibroblasts.
Some diseases are described as some phenotypes.
(Sialidosis) Type 1: the mild form with late-onset. Type 2: the severe form with infantile onset.
(Galactosialidosis) The early infantile type. The late infantile type. The juvenile/adult type.
(alpha-Mannosidosis) Type 1: a severe form with hepatomegaly and early death. Type2: a mild form with hearing loss and mental retardation.
(Fucosidosis) Type 1: a severe form. Type2: a mild form.
(Schindler/ Kanzaki) Type1 (Schindler disease): a severe form. Type2 (Kanzaki disease): an adult-onset disorder. Type3: an intermediate disorder with mild-to-moderate neurologic manifestations.

## Cross-references
ICD-11: 5C56.2
MeSH: D016464

## References
Heese BA. Current strategies in the management of lysosomal storage diseases. Semin Pediatr Neurol 15:119-26 (2008) doi:10.1016/j.spen.2008.05.005
Seyrantepe V et al. Molecular pathology of NEU1 gene in sialidosis. Hum Mutat 22:343-52 (2003) doi:10.1002/humu.10268
Bonten E et al. Characterization of human lysosomal neuraminidase defines the molecular basis of the metabolic storage disorder sialidosis. Genes Dev 10:3156-69 (1996) PMID:8985184 [Sialidosis, Galactosialidosis]
Michalski JC and Klein A. Glycoprotein lysosomal storage disorders: alpha- and beta-mannosidosis, fucosidosis and alpha-N-acetylgalactosaminidase deficiency. Biochim Biophys Acta 1455:69-84 (1999) doi:10.1016/S0925-4439(99)00077-0
Chen CM et al. First report of two Taiwanese siblings with sialidosis type I: a 10-year follow-up study. J Neurol Sci 247:65-9 (2006) PMID:16712870 [Sialidosis]
Malm D and Nilssen O. Alpha-mannosidosis. Orphanet J Rare Dis 3:21 (2008) PMID:18651971 [alpha-Mannosidosis]
Labauge P et al. Beta-mannosidosis: a new cause of spinocerebellar ataxia. Clin Neurol Neurosurg 111:109-10 (2009) PMID:18980795 [beta-Mannosidosis]
Mononen I et al. Aspartylglycosaminuria: protein chemistry and molecular biology of the most common lysosomal storage disorder of glycoprotein degradation. FASEB J 7:1247-56 (1993) PMID:8405810 [AGU]
Willems PJ et al. Spectrum of mutations in fucosidosis. Eur J Hum Genet 7:60-7 (1999) PMID:10094192 [Fucosidosis]
Abdallah C et al. Anesthesia for fucosidosis. Paediatr Anaesth 17:994-7 (2007) PMID:17767638 [Fucosidosis]
Sakuraba H et al. Structural and immunocytochemical studies on alpha-N-acetylgalactosaminidase deficiency (Schindler/Kanzaki disease). J Hum Genet 49:1-8 (2004) doi:10.1007/s10038-003-0098-z
Clark NE and Garman SC. The 1.9 a structure of human alpha-N-acetylgalactosaminidase: The molecular basis of Schindler and Kanzaki diseases. J Mol Biol 393:435-47 (2009) PMID:19683538 [Schindler/ Kanzaki]
